10-methylstearic acid (cpd15992) in ModelSEED biochemistry

formula C19H37O2, charge -1, mass 297.0

BiGG mocdca

Formed in:
- 10 NADPH + 15 H+ + 4 Malonyl-CoA + D-methylmalonyl-CoA + octanoate <=> 5 H2O + 10 NADP + 5 CoA + 5 CO2 + 10-methylstearic acid (rxn10682)
Consumed in:
- ATP + ACP + 10-methylstearic acid <=> PPi + AMP + H+ + 10methyl stearyoyl-ACP (rxn10658)